Regulator: HTR6
Type: protein
Organism: Homo sapiens
Identifier: P50406
Protein name: 5-hydroxytryptamine receptor 6

Targets:
1. HTR6 up-regulates the activity of GNA13 by binding. PMID 31160049, PMID 37742189
2. HTR6 up-regulates the activity of GNA14 by binding. PMID 31160049
3. HTR6 up-regulates the activity of GNA15 by binding. PMID 37742189
4. HTR6 up-regulates the activity of GNAI1 by binding. PMID 31160049
5. HTR6 up-regulates the activity of GNAL by binding. PMID 31160049
6. HTR6 up-regulates the activity of GNAO1 by binding. PMID 31160049
7. HTR6 up-regulates the activity of GNAQ by binding. PMID 31160049
8. HTR6 up-regulates the activity of GNAS by binding. PMID 37742189, PMID 31160049
9. HTR6 up-regulates the activity of GNAZ by binding. PMID 31160049